Thyroid-stimulating hormone complex
Organism: Homo sapiens
Complex Portal accession: CPX-6096
Also called: Thyrotropic hormone complex; Thyrotropin; TSH complex
Assembly: Heterodimer

Glycoprotein hormone synthesized and secreted by thyrotrope cells in the anterior pituitary gland, which regulates the endocrine function of the thyroid. TSH stimulates the thyroid gland to produce thyroxine (T4, CHEBI:18332), which is subsequently converted to triiodothyronine (T3, CHEBI:18258) the active hormone that stimulates metabolism throughout the body. A member of the family of pituitary glycoprotein hormones that play key roles in human fertility.

Gene Ontology: hormone activity (GO:0005179); hormone-mediated signaling pathway (GO:0009755); hormone receptor binding (GO:0051427); pituitary gonadotropin complex (GO:0061696)

Components:
1. CGA (Glycoprotein hormones alpha chain, UniProt P01215), 1 copy
2. TSHB processed chain (Thyrotropin subunit beta, UniProt P01222-PRO_0000011746), 1 copy

Reactome: R-HSA-378994
Evidence: biological system reconstruction evidence based on inference from background scientific knowledge used in manual assertion (ECO:0005547)
References: PMID 29935915